Alternate Carbon Metabolism in Shigella flexneri 2002017
Subsystem of iSFxv_1172, a genome-scale metabolic model of Shigella flexneri 2002017. It holds 151 reactions and 126 genes.

1. Arabinose-5-phosphate isomerase (A5PISO), EC 5.3.1.13
   D-Ribulose 5-phosphate ⇌ D-Arabinose 5-phosphate  (cytosol)
   Genes: kdsD or gutQ

2. Alpha-amylase (AAMYL)
   1,4-alpha-D-glucan → Maltohexaose  (cytosol)
   Genes: amyA

3. Amylomaltase (maltohexaose) (AMALT4), EC 2.4.1.25
   Maltose + Maltohexaose → D-Glucose + Maltoheptaose  (cytosol)
   Genes: malQ

4. Maltodextrin glucosidase (maltoheptaose) (MLTG5), EC 3.2.1.20
   H2O + Maltoheptaose → D-Glucose + Maltohexaose  (cytosol)
   Genes: malZ

5. Maltodextrin glucosidase (maltohexaose) (MLTG4), EC 3.2.1.20
   H2O + Maltohexaose → D-Glucose + Maltopentaose  (cytosol)
   Genes: malZ

6. Amylomaltase (maltopentaose) (AMALT3), EC 2.4.1.25
   Maltose + Maltopentaose → D-Glucose + Maltohexaose  (cytosol)
   Genes: malQ

7. Maltodextrin phosphorylase (maltohexaose) (MLTP2), EC 2.4.1.1
   Maltohexaose + Phosphate ⇌ D-Glucose 1-phosphate + Maltopentaose  (cytosol)
   Genes: malP

8. Maltodextrin phosphorylase (maltopentaose) (MLTP1), EC 2.4.1.1
   Maltopentaose + Phosphate ⇌ D-Glucose 1-phosphate + Maltotetraose  (cytosol)
   Genes: malP

9. Maltodextrin phosphorylase (maltoheptaose) (MLTP3), EC 2.4.1.1
   Maltoheptaose + Phosphate ⇌ D-Glucose 1-phosphate + Maltohexaose  (cytosol)
   Genes: malP

10. Phosphoglucomutase (PGMT), EC 5.4.2.2, 5.4.2.8, 5.4.2.5
   D-Glucose 1-phosphate ⇌ D-Glucose 6-phosphate  (cytosol)
   Genes: yqaB or pgm

11. Fructoselysine phosphate deglycase (FRULYSDG)
   Fructoselysine Phosphate + H2O ⇌ D-Glucose 6-phosphate + L-Lysine  (cytosol)
   Genes: frlB

12. Alpha,alpha-trehalose-phosphate synthase (UDP-forming) (TRE6PS), EC 2.4.1.15
   D-Glucose 6-phosphate + UDPglucose → H+ + Alpha,alpha'-Trehalose 6-phosphate + UDP  (cytosol)
   Genes: otsA

13. Trehalose-6-phosphate hydrolase (TRE6PH), EC 3.2.1.93, 3.2.1.122
   H2O + Alpha,alpha'-Trehalose 6-phosphate → D-Glucose 6-phosphate + D-Glucose  (cytosol)
   Genes: treC

14. Trehalose-phosphatase (TRE6PP), EC 3.1.3.12
   H2O + Alpha,alpha'-Trehalose 6-phosphate → Phosphate + Trehalose  (cytosol)
   Genes: otsB

15. Alpha,alpha-trehalase (TREH), EC 3.2.1.28
   H2O + Trehalose → 2 D-Glucose  (cytosol)
   Genes: treF

16. UDPglucose--hexose-1-phosphate uridylyltransferase (UGLT), EC 2.7.7.12
   Alpha-D-Galactose 1-phosphate + UDPglucose ⇌ D-Glucose 1-phosphate + UDPgalactose  (cytosol)
   Genes: galT

17. UDPglucose 4-epimerase (UDPG4E), EC 5.1.3.2
   UDPglucose ⇌ UDPgalactose  (cytosol)
   Genes: galE

18. Amylomaltase (maltotetraose) (AMALT2), EC 2.4.1.25
   Maltose + Maltotetraose → D-Glucose + Maltopentaose  (cytosol)
   Genes: malQ

19. Maltodextrin glucosidase (maltopentaose) (MLTG3), EC 3.2.1.20, 3.2.1.74
   H2O + Maltopentaose → D-Glucose + Maltotetraose  (cytosol)
   Genes: malZ

20. Maltodextrin glucosidase (maltotetraose) (MLTG2)
   H2O + Maltotetraose → D-Glucose + Maltotriose  (cytosol)
   Genes: malZ

21. Amylomaltase (maltotriose) (AMALT1), EC 2.4.1.25
   Maltose + Maltotriose → D-Glucose + Maltotetraose  (cytosol)
   Genes: malQ

22. Maltodextrin glucosidase (maltotriose) (MLTG1), EC 3.2.1.20
   H2O + Maltotriose → D-Glucose + Maltose  (cytosol)
   Genes: malZ

23. Alpha-amylase (periplasm) (AAMYLpp)
   1,4-alpha-D-glucan → Maltohexaose  (periplasm)
   Genes: malS

24. Arbutin 6-phosphate glucohydrolase (AB6PGH), EC 3.2.1.86
   Arbutin 6-phosphate + H2O → D-Glucose 6-phosphate + Hydroquinone  (cytosol)
   Genes: bglA

25. N-acetylmuramate 6-phosphate hydrolase (ACM6PH), EC 4.2.1.126
   N-acetylmuramate 6-phosphate + H2O → N-Acetyl-D-glucosamine 6-phosphate + D-Lactate  (cytosol)
   Genes: murQ

26. N-acetylglucosamine-6-phosphate deacetylase (AGDC), EC 3.5.1.25
   N-Acetyl-D-glucosamine 6-phosphate + H2O → Acetate + D-Glucosamine 6-phosphate  (cytosol)
   Genes: nagA

27. Glucosamine-6-phosphate deaminase (G6PDA), EC 3.5.99.6
   D-Glucosamine 6-phosphate + H2O → D-Fructose 6-phosphate + Ammonium  (cytosol)
   Genes: nagB

28. D-fructose 6-phosphate phosphatase (F6PP)
   D-Fructose 6-phosphate + H2O → D-Fructose + Phosphate  (cytosol)
   Genes: ybiV

29. Hexokinase (D-fructose:ATP) (HEX7), EC 2.7.1.1, 2.7.1.4
   ATP + D-Fructose → ADP + D-Fructose 6-phosphate + H+  (cytosol)
   Genes: mak

30. Mannose-6-phosphate isomerase (MAN6PI), EC 5.3.1.8
   D-Mannose 6-phosphate ⇌ D-Fructose 6-phosphate  (cytosol)
   Genes: manA

31. Mannitol-1-phosphate 5-dehydrogenase (M1PD), EC 1.1.1.17
   D-Mannitol 1-phosphate + NAD+ ⇌ D-Fructose 6-phosphate + H+ + NADH  (cytosol)
   Genes: mtlD

32. Sorbitol-6-phosphate dehydrogenase (SBTPD), EC 1.1.1.140
   NAD+ + D-Sorbitol 6-phosphate ⇌ D-Fructose 6-phosphate + H+ + NADH  (cytosol)
   Genes: srlD

33. N-acetylmannosamine 6-phosphate epimerase (AMANAPEr), EC 5.1.3.9
   N-Acetyl-D-mannosamine 6-phosphate ⇌ N-Acetyl-D-glucosamine 6-phosphate  (cytosol)
   Genes: nanE

34. Adenosine hydrolase (ADNUC), EC 3.2.2.8, 3.2.2.7, 3.2.2.1
   Adenosine + H2O → Adenine + D-Ribose  (cytosol)
   Genes: rihC

35. Ribokinase (RBK), EC 2.7.1.15
   ATP + D-Ribose → ADP + H+ + Alpha-D-Ribose 5-phosphate  (cytosol)
   Genes: SFxv_4180

36. Ribose 5-phosphate phosphatase (R5PP)
   H2O + Alpha-D-Ribose 5-phosphate → Phosphate + D-Ribose  (cytosol)
   Genes: ybiV

37. Phosphopentomutase (PPM), EC 5.4.2.7, 5.4.2.2
   Alpha-D-Ribose 1-phosphate ⇌ Alpha-D-Ribose 5-phosphate  (cytosol)
   Genes: yhfW or deoB

38. N-Acetylneuraminate lyase (ACNML), EC 4.1.3.3
   N-Acetylneuraminate → N-Acetyl-D-mannosamine + Pyruvate  (cytosol)
   Genes: nanA

39. N-acetyl-D-mannosamine kinase (AMANK), EC 2.7.1.60
   N-Acetyl-D-mannosamine + ATP → N-Acetyl-D-mannosamine 6-phosphate + ADP + H+  (cytosol)
   Genes: nanK

40. Aldehyde dehydrogenase (propanal, NADP) (ALDD3y)
   H2O + NADP+ + Propanal → 2 H+ + NADPH + Propionate (n-C3:0)  (cytosol)
   Genes: aldB

41. Propionate kinase (PPAKr), EC 2.7.2.15
   ADP + Propanoyl phosphate ⇌ ATP + Propionate (n-C3:0)  (cytosol)
   Genes: tdcD

42. Aldehyde dehydrogenase (butanal, NAD) (ALDD4)
   Butanal + H2O + NAD+ → Butyrate (n-C4:0) + 2 H+ + NADH  (cytosol)

43. L-ascorbate 6-phosphate lactonase (ASCBPL), EC 3.1.1.-
   L-ascorbate-6-phosphate + H2O → 3-keto-L-gulonate-6-phosphate + H+  (cytosol)
   Genes: ulaG

44. 3-keto-L-gulonate 6-phosphate decarboxylase (KG6PDC), EC 4.1.1.85
   3-keto-L-gulonate-6-phosphate + H+ → CO2 + L-Xylulose 5-phosphate  (cytosol)
   Genes: ulaD

45. L-xylulose 5-phosphate 3-epimerase (X5PL3E), EC 5.-.-.-, 5.1.3.22
   L-Xylulose 5-phosphate → L-Ribulose 5-phosphate  (cytosol)
   Genes: ulaE

46. L-ribulose-phosphate 4-epimerase (RBP4E), EC 5.1.3.4
   L-Ribulose 5-phosphate ⇌ D-Xylulose 5-phosphate  (cytosol)
   Genes: ulaF or araD

47. Allantoate amidohydrolase (ALLTAMH), EC 3.5.3.9
   Allantoate + 2 H2O + 2 H+ → CO2 + 2 Ammonium + (-)-Ureidoglycolate  (cytosol)
   Genes: SFxv_0497

48. Cinnamate dioxygenase (CINNDO), EC 1.14.12.19
   Trans-Cinnamate + H+ + NADH + O2 → Cis-3-(3-carboxyethenyl)-3,5-cyclohexadiene-1,2-diol + NAD+  (cytosol)
   Genes: hcaE and hcaF and hcaC and hcaD

49. 2,3-dihydroxycinnamate dehydrogenase (DHCIND), EC 1.3.1.87
   Cis-3-(3-carboxyethenyl)-3,5-cyclohexadiene-1,2-diol + NAD+ → 2,3-dihydroxicinnamic acid + H+ + NADH  (cytosol)
   Genes: hcaB

50. Altronate hydrolase (ALTRH), EC 4.2.1.7
   D-Altronate → 2-Dehydro-3-deoxy-D-gluconate + H2O  (cytosol)
   Genes: uxaA

51. 2-dehydro-3-deoxygluconokinase (DDGLK), EC 2.7.1.45, 2.7.1.178
   2-Dehydro-3-deoxy-D-gluconate + ATP → 2-Dehydro-3-deoxy-D-gluconate 6-phosphate + ADP + H+  (cytosol)
   Genes: kdgK

52. Cytidine hydrolase (CYTDH), EC 3.2.2.3, 3.2.2.8
   Cytidine + H2O → Cytosine + D-Ribose  (cytosol)
   Genes: rihB or rihA or rihC

53. Dihydropteridine reductase (DHPTDNR), EC 1.5.1.34
   6,7-Dihydropteridine + 3 H+ + NADPH → NADP+ + 5,6,7,8-tetrahydropteridine  (cytosol)
   Genes: nfsB Closed in the default model.

54. Dihydropteridine reductase (NADH) (DHPTDNRN), EC 1.5.1.34
   6,7-Dihydropteridine + 3 H+ + NADH → NAD+ + 5,6,7,8-tetrahydropteridine  (cytosol)
   Genes: nfsB Closed in the default model.

55. 2,5-diketo-D-gluconate reductase (DKGLCNR1)
   2,5-diketo-D-gluconate + H+ + NADPH → 2-Dehydro-L-gulonate + NADP+  (cytosol)
   Genes: dkgB or dkgA

56. 2-Dehydro-L-gulonate reductase to gluconate (NADH) (2DGULRGx)
   2-Dehydro-L-gulonate + H+ + NADH → D-Gluconate + NAD+  (cytosol)
   Genes: ghrB

57. Gluconokinase (GNK), EC 2.7.1.12
   ATP + D-Gluconate → 6-Phospho-D-gluconate + ADP + H+  (cytosol)
   Genes: gntK

58. 2-Dehydro-L-gulonate reductase to gluconate (NADPH) (2DGULRGy)
   2-Dehydro-L-gulonate + H+ + NADPH → D-Gluconate + NADP+  (cytosol)
   Genes: ghrB

59. 2-dehydro-L-gulonate reductase (NADH) (2DGULRx)
   2-Dehydro-L-gulonate + H+ + NADH → L-Idonate + NAD+  (cytosol)
   Genes: ghrB

60. 2-dehydro-L-gulonate reductase (NADPH) (2DGULRy)
   2-Dehydro-L-gulonate + H+ + NADPH → L-Idonate + NADP+  (cytosol)
   Genes: ghrB

61. 2,5-diketo-D-gluconate reductase (NADH) (DKGLCNR2x)
   2,5-diketo-D-gluconate + H+ + NADH → 5-Dehydro-D-gluconate + NAD+  (cytosol)
   Genes: ghrB

62. 2,5-diketo-D-gluconate reductase (NADPH) (DKGLCNR2y), EC 1.1.1.215
   2,5-diketo-D-gluconate + H+ + NADPH → 5-Dehydro-D-gluconate + NADP+  (cytosol)
   Genes: ghrB

63. Dihydroxyacetone phosphotransferase (DHAPT), EC 2.7.1.121
   Dihydroxyacetone + Phosphoenolpyruvate → Dihydroxyacetone phosphate + Pyruvate  (cytosol)
   Genes: dhaK and dhaL and dhaM and ptsH and ptsI

64. L-fuculose 1-phosphate aldolase (FCLPA), EC 4.1.2.17
   L-Fuculose 1-phosphate ⇌ Dihydroxyacetone phosphate + L-Lactaldehyde  (cytosol)
   Genes: fucA

65. Glycerol-3-phosphate dehydrogenase (NADP) (G3PD2), EC 1.1.1.94
   Glycerol 3-phosphate + NADP+ ⇌ Dihydroxyacetone phosphate + H+ + NADPH  (cytosol)
   Genes: gpsA

66. Rhamnulose-1-phosphate aldolase (RMPA), EC 4.1.2.19
   L-Rhamnulose 1-phosphate ⇌ Dihydroxyacetone phosphate + L-Lactaldehyde  (cytosol)
   Genes: rhaD

67. Lactaldehyde dehydrogenase (LCADi), EC 1.2.1.22
   H2O + L-Lactaldehyde + NAD+ → 2 H+ + L-Lactate + NADH  (cytosol)
   Genes: aldA

68. Lacaldehyde reductase (S-propane-1,2-diol forming) (LCARS), EC 1.1.1.77
   H+ + L-Lactaldehyde + NADH ⇌ (S)-Propane-1,2-diol + NAD+  (cytosol)
   Genes: fucO

69. 2,3 dioxo-L-gulonate reductase (DOGULNR), EC 1.1.1.130
   2,3-Dioxo-L-gulonate + H+ + NADH → 3-Dehydro-L-gulonate + NAD+  (cytosol)
   Genes: yiaK

70. D(-)-tartrate dehydratase (DTARTD), EC 4.2.1.81
   D-tartrate → H2O + Oxaloacetate  (cytosol)
   Genes: fumA

71. L-fucose isomerase (FCI), EC 5.3.1.3
   L-Fucose ⇌ L-fuculose  (cytosol)
   Genes: fucI

72. Glycerol-2-phosphate phosphatase (G2PP), EC 3.1.3.19
   Glycerol 2-phosphate + H2O → Glycerol + Phosphate  (cytosol)
   Genes: suhB

73. Glycerol kinase (GLYK), EC 2.7.1.30
   ATP + Glycerol → ADP + Glycerol 3-phosphate + H+  (cytosol)
   Genes: glpK

74. Glycerol-3-phosphatase (G3PT), EC 3.1.3.2, 3.1.3.21
   Glycerol 3-phosphate + H2O → Glycerol + Phosphate  (cytosol)
   Genes: ybiV

75. Glycerol 2-phosphate phosphatase (periplasmic) (G2PPpp), EC 3.1.3.19
   Glycerol 2-phosphate + H2O → Glycerol + Phosphate  (periplasm)
   Genes: aphA

76. L-arabinose isomerase (ARAI), EC 5.3.1.4, 5.3.1.5
   L-Arabinose ⇌ L-Ribulose  (cytosol)
   Genes: araA

77. L-ribulokinase (L-ribulose) (RBK_L1), EC 2.7.1.16
   ATP + L-Ribulose → ADP + H+ + L-Ribulose 5-phosphate  (cytosol)
   Genes: araB

78. Fructose-1-phosphate kinase (FRUK), EC 2.7.1.56
   ATP + D-Fructose 1-phosphate → ADP + D-Fructose 1,6-bisphosphate + H+  (cytosol)
   Genes: fruK

79. Fructoselysine 3-epimerase (FRULYSE)
   Psicoselysine ⇌ Fructoselysine  (cytosol)
   Genes: frlC

80. Fructoselysine Kinase (FRULYSK)
   ATP + Fructoselysine → ADP + Fructoselysine Phosphate + H+  (cytosol)
   Genes: frlD

81. Aldose-1-epimerase (GALM2pp), EC 5.1.3.3
   Beta D-Galactose → D-Galactose  (periplasm)
   Genes: galM

82. A-galactosidase (melibiose) (GALS3), EC 3.2.1.22
   H2O + Melibiose → D-Galactose + D-Glucose  (cytosol)
   Genes: melA

83. Galactokinase (GALKr), EC 2.7.1.6
   ATP + D-Galactose ⇌ ADP + Alpha-D-Galactose 1-phosphate + H+  (cytosol)
   Genes: wcaK or galK

84. Galactarate dehydratase (GALCTD), EC 4.2.1.42
   D-Galactarate → 5-Dehydro-4-deoxy-D-glucarate + H2O  (cytosol)
   Genes: garD

85. L-galactonate oxidoreductase (GALCTLO), EC 1.1.1.
   L-Galactonate + NAD+ → H+ + NADH + D-Tagaturonate  (cytosol)
   Genes: yjjN

86. Glucuronate isomerase (D-galacturonate) (GUI2), EC 5.3.1.12
   D-Galacturonate ⇌ D-Tagaturonate  (cytosol)
   Genes: uxaC

87. Tagaturonate reductase (TAGURr), EC 1.1.1.58
   D-Altronate + NAD+ ⇌ H+ + NADH + D-Tagaturonate  (cytosol)
   Genes: uxaB

88. Galactonate dehydratase (GALCTND), EC 4.2.1.140, 4.2.1.6
   D-Galactonate → 2-Dehydro-3-deoxy-D-galactonate + H2O  (cytosol)
   Genes: dgoD

89. 2-dehydro-3-deoxygalactonokinase (DDGALK), EC 2.7.1.58, 2.7.1.178
   2-Dehydro-3-deoxy-D-galactonate + ATP → 2-Dehydro-3-deoxy-D-galactonate 6-phosphate + ADP + H+  (cytosol)
   Genes: dgoK

90. Galactitol-1-phosphate dehydrogenase (GLTPD), EC 1.1.1.251
   Galactitol 1-phosphate + NAD+ ⇌ H+ + NADH + D-Tagatose 6-phosphate  (cytosol)
   Genes: gatD

91. Phosphofructokinase (PFK_2), EC 2.7.1.11, 2.7.1.144, 2.7.1.56
   ATP + D-Tagatose 6-phosphate → ADP + H+ + D-Tagatose 1,6-biphosphate  (cytosol)
   Genes: pfkA

92. Glucarate dehydratase (GLCRD), EC 4.2.1.40
   D-Glucarate → 5-Dehydro-4-deoxy-D-glucarate + H2O  (cytosol)
   Genes: gudX or gudD

93. Hydroxypyruvate isomerase (HPYRI), EC 5.3.1.22
   Hydroxypyruvate ⇌ 2-Hydroxy-3-oxopropanoate  (cytosol)
   Genes: hyi

94. Tartronate semialdehyde reductase (TRSARr), EC 1.1.1.60
   2-Hydroxy-3-oxopropanoate + H+ + NADH ⇌ (R)-Glycerate + NAD+  (cytosol)
   Genes: garR

95. Hydroxypyruvate reductase (NADH) (HPYRRx), EC 1.1.1.26, 1.1.1.29, 1.1.1.81
   H+ + Hydroxypyruvate + NADH → (R)-Glycerate + NAD+  (cytosol)
   Genes: ghrB

96. Hydroxypyruvate reductase (NADPH) (HPYRRy), EC 1.1.1.79, 1.1.1.81
   H+ + Hydroxypyruvate + NADPH → (R)-Glycerate + NADP+  (cytosol)
   Genes: ghrB

97. B-galactosidase (LACZpp), EC 3.2.1.23, 3.2.1.108
   H2O + Lactose → D-Galactose + D-Glucose  (periplasm)
   Genes: bglX

98. Lyxose isomerase (LYXI), EC 5.3.1.-
   L-Lyxose → L-Xylulose  (cytosol)
   Genes: rhaA

99. L-xylulokinase (XYLK2), EC 2.7.1.53
   ATP + L-Xylulose → ADP + H+ + L-Xylulose 5-phosphate  (cytosol)
   Genes: araB

100. Mannonate oxidoreductase (MANAO), EC 1.1.1.57
   D-Mannonate + NAD+ ⇌ D-Fructuronate + H+ + NADH  (cytosol)
   Genes: uxuB

101. Glucuronate isomerase (D-glucuronate) (GUI1), EC 5.3.1.12
   D-Glucuronate ⇌ D-Fructuronate  (cytosol)
   Genes: uxaC

102. 2-O-alpha-mannosyl-6-phosphate-D-glycerate hydrolase (MANPGH), EC 3.2.1.170
   H2O + 2(alpha-D-Mannosyl-6-phosphate)-D-glycerate → (R)-Glycerate + D-Mannose 6-phosphate  (cytosol)
   Genes: mngB

103. Mannose 6-phosphate phosphatase (MN6PP)
   H2O + D-Mannose 6-phosphate → D-Mannose + Phosphate  (cytosol)
   Genes: ybiV

104. Hexokinase (D-mannose:ATP) (HEX4), EC 2.7.1.1, 2.7.1.7
   ATP + D-Mannose → ADP + H+ + D-Mannose 6-phosphate  (cytosol)

105. Phosphomannomutase (PMANM), EC 5.4.2.8
   D-Mannose 1-phosphate ⇌ D-Mannose 6-phosphate  (cytosol)
   Genes: cpsG

106. 2-methylisocitrate dehydratase (MICITDr), EC 4.2.1.99
   Cis-2-Methylaconitate + H2O ⇌ Methylisocitrate  (cytosol)
   Genes: acnB

107. Methylmalonyl-CoA mutase (MMM)
   Succinyl-CoA → (S)-Methylmalonyl-CoA  (cytosol)
   Genes: scpA

108. Methylmalonyl-CoA decarboxylase (MMCD), EC 4.1.1.9, 4.1.1.41
   H+ + (S)-Methylmalonyl-CoA → CO2 + Propanoyl-CoA  (cytosol)
   Genes: scpB

109. Phosphate acetyltransferase (PTA2), EC 2.3.1.8, 2.3.1.222
   Phosphate + Propanoyl-CoA → CoA + Propanoyl phosphate  (cytosol)
   Genes: pta

110. D-mannonate hydrolyase (MNNH), EC 4.2.1.8
   D-Mannonate → 2-Dehydro-3-deoxy-D-gluconate + H2O  (cytosol)
   Genes: uxuA

111. 2-Oxobutanoate formate lyase (OBTFL), EC 2.3.1.54
   2-Oxobutanoate + CoA → Formate + Propanoyl-CoA  (cytosol)
   Genes: ((pflA and pflB) and yfiD) or (pflA and pflB) or (pflA and tdcE)

112. Formyl-CoA Transferase (FORCT), EC 2.8.3.16
   Formyl-CoA(4-) + Oxalate ⇌ Formate + Oxalyl-CoA  (cytosol)
   Genes: frc

113. Oxalyl-CoA decarboxylase (OXCDC), EC 4.1.1.8
   H+ + Oxalyl-CoA → CO2 + Formyl-CoA(4-)  (cytosol)
   Genes: oxc

114. Phosphoglycolate phosphatase (PGLYCP), EC 3.1.3.18
   2-Phosphoglycolate + H2O → Glycolate + Phosphate  (cytosol)
   Genes: gph

115. Phytase (periplasm) (PHYTSpp)
   6 H2O + Myo-Inositol hexakisphosphate → Myo-Inositol + 6 Phosphate  (periplasm)
   Genes: appA

116. Ribose 1-phosphokinase (R1PK)
   ATP + Alpha-D-Ribose 1-phosphate → ADP + H+ + D-Ribose 1,5-bisphosphate  (cytosol)

117. Ribose 5-phosphate phosphatase (R5PPpp)
   H2O + Alpha-D-Ribose 5-phosphate → Phosphate + D-Ribose  (periplasm)
   Genes: aphA

118. L-rhamnose isomerase (RMI), EC 5.3.1.14
   L-Rhamnose ⇌ L-Rhamnulose  (cytosol)
   Genes: rhaA

119. Rhamnulokinase (RMK), EC 2.7.1.5
   ATP + L-Rhamnulose → ADP + H+ + L-Rhamnulose 1-phosphate  (cytosol)
   Genes: rhaB

120. L(+)-tartrate dehydratase (TARTD), EC 4.2.1.32
   L-tartrate → H2O + Oxaloacetate  (cytosol)
   Genes: ttdA and ttdB

121. Taurine dioxygenase (TAUDO), EC 1.14.11.17
   2-Oxoglutarate + O2 + Taurine → Aminoacetaldehyde + CO2 + H+ + Sulfite + Succinate  (cytosol)
   Genes: tauD

122. UDP-N-acetyl-D-galactosamine pyrophosphohydrolase (periplasm) (UACGALPpp), EC 3.6.1.45
   H2O + UDP-N-acetyl-D-galactosamine → N-Acetyl-D-galactosamine 1-phosphate + 2 H+ + UMP  (periplasm)
   Genes: ushA

123. N-acetyl-D-galactosamine 1-phosphatase (periplasm) (ACGAL1PPpp), EC 3.1.3.10
   N-Acetyl-D-galactosamine 1-phosphate + H2O → N-Acetyl-D-galactosamine + Phosphate  (periplasm)

124. UDP-N-acetyl-D-glucosamine pyrophosphohydrolase (periplasm) (UACGAMPpp), EC 3.6.1.45
   H2O + UDP-N-acetyl-D-glucosamine → N-Acetyl-D-glucosamine 1-phosphate + 2 H+ + UMP  (periplasm)
   Genes: ushA

125. N-acetyl-D-glucosamine 1-phosphatase (periplasm) (ACGAM1PPpp), EC 3.1.3.10
   N-Acetyl-D-glucosamine 1-phosphate + H2O → N-Acetyl-D-glucosamine + Phosphate  (periplasm)

126. Alpha,alpha-trehalase (periplasm) (TREHpp), EC 3.2.1.28
   H2O + Trehalose → 2 D-Glucose  (periplasm)
   Genes: treA

127. UDPgalactose pyrophosphohydrolase (UDPGALPpp), EC 3.6.1.45
   H2O + UDPgalactose → Alpha-D-Galactose 1-phosphate + 2 H+ + UMP  (periplasm)
   Genes: ushA

128. D-galactose 1-phosphatase (GAL1PPpp), EC 3.1.3.94
   Alpha-D-Galactose 1-phosphate + H2O → D-Galactose + Phosphate  (periplasm)
   Genes: agp

129. UDPglucose pyrophosphohydrolase (UDPGPpp), EC 3.6.1.8, 3.6.1.45, 3.6.1.9
   H2O + UDPglucose → D-Glucose 1-phosphate + 2 H+ + UMP  (periplasm)
   Genes: ushA

130. UDP-D-glucuronate pyrophosphohydrolase (periplasm) (UGLCURPpp)
   H2O + UDP-D-glucuronate → D-Glucuronate 1-phosphate + 2 H+ + UMP  (periplasm)
   Genes: ushA

131. Glucuronate 1-phosphate phosphatase (periplasm) (GUR1PPpp)
   D-Glucuronate 1-phosphate + H2O → D-Glucuronate + Phosphate  (periplasm)

132. Uridine hydrolase (URIH), EC 3.2.2.3
   H2O + Uridine → D-Ribose + Uracil  (cytosol)
   Genes: rihB or rihA or rihC

133. Xylulokinase (XYLK), EC 2.7.1.17
   ATP + D-Xylulose → ADP + H+ + D-Xylulose 5-phosphate  (cytosol)
   Genes: araB or xylB

134. 2hh24dd hydratase (2HH24DDH1_copy1)
   2-Hydroxyhepta-2-4-dienedioate + H2O → 2,4-Dihydroxyhept-2-enedioate  (cytosol)
   Genes: SFxv_4774

135. 2hh24dd hydratase (2HH24DDH1_copy2)
   2-Hydroxyhepta-2-4-dienedioate + H2O ⇌ 2,4-Dihydroxyhept-2-enedioate  (cytosol)
   Genes: SFxv_4774

136. Phosphopentomutase 2 (deoxyribose) (PPM2), EC 5.4.2.7
   2-Deoxy-D-ribose 1-phosphate ⇌ 2-Deoxy-D-ribose 5-phosphate  (cytosol)
   Genes: deoB

137. Deoxyribose-phosphate aldolase (DRPA), EC 4.1.2.4
   2-Deoxy-D-ribose 5-phosphate → Acetaldehyde + Glyceraldehyde 3-phosphate  (cytosol)
   Genes: deoC

138. Aldehyde dehydrogenase (acetaldehyde, NAD) (ALDD2x), EC 1.2.1.3, 1.2.1.5
   Acetaldehyde + H2O + NAD+ → Acetate + 2 H+ + NADH  (cytosol)
   Genes: puuC

139. Aldehyde dehydrogenase (acetaldehyde, NADP) (ALDD2y), EC 1.2.1.4, 1.2.1.-, 1.2.1.5
   Acetaldehyde + H2O + NADP+ → Acetate + 2 H+ + NADPH  (cytosol)
   Genes: aldB

140. D Tagatose 1 phosphate kinase (TAG1PK)
   ATP + D-Tagatose-1-phosphate → ADP + H+ + D-Tagatose 1,6-biphosphate  (cytosol)
   Genes: pfkB

141. Phenylpropanoate Dioxygenase (PPPNDO), EC 1.14.12.19
   H+ + NADH + O2 + Phenylpropanoate → Cis-3-(3-carboxyethyl)-3,5-cyclohexadiene-1,2-diol + NAD+  (cytosol)
   Genes: hcaE and hcaF and hcaC and hcaD

142. 2,3-dihydroxyphenylpropionate dehydrogenase (DHPPD), EC 1.3.1.87
   Cis-3-(3-carboxyethyl)-3,5-cyclohexadiene-1,2-diol + NAD+ → 3-(2,3-Dihydroxyphenyl)propanoate + H+ + NADH  (cytosol)
   Genes: hcaB

143. 2-oxopent-4-enoate hydratase (OP4ENH), EC 4.2.1.80
   H2O + 2-Oxopent-4-enoate → 4-Hydroxy-2-oxopentanoate  (cytosol)
   Genes: SFxv_4774

144. Sucrose hydrolyzing enzyme (SUCR), EC 3.2.1.26, 3.2.1.10, 2.4.1.9, 2.4.1.10, 3.2.1.48, 3.2.1.20, 2.4.1.4
   H2O + Sucrose → D-Fructose + D-Glucose  (cytosol)
   Genes: SFxv_2675

145. Methylmalonyl-CoA mutase (MMM2), EC 5.4.99.2
   Succinyl-CoA → (R)-Methylmalonyl-CoA  (cytosol)
   Genes: scpA

146. L-fucose isomerase (ARABDI), EC 5.3.1.3
   D Arabinose ⇌ D-Ribulose  (cytosol)
   Genes: fucI

147. Galactosamine-6-phosphate isomerase (ACGAL6PI)
   N Acetyl D galactosamine 6 phosphate → D-Tagatose 6-phosphate  (cytosol)
   Genes: agaI

148. Gamma-glutamyl-gamma aminobutyric acid dehydrogenase (GGGABADr), EC 1.2.1.-
   Gamma-glutamyl-gamma-butyraldehyde + H2O + NADP+ ⇌ Gamma-glutamyl-gamma aminobutyric acid + 2 H+ + NADPH  (cytosol)
   Genes: puuC

149. Gamma-glutamyl-gamma-aminobutyric acid hydrolase (GGGABAH), EC 3.5.1.94
   Gamma-glutamyl-gamma aminobutyric acid + H2O → 4-Aminobutanoate + L-Glutamate  (cytosol)
   Genes: puuD

150. Gamma glutamyl putrescine synthase (GGPTRCS), EC 6.3.1.11
   ATP + L-Glutamate + Putrescine → ADP + Gamma-glutamyl-putrescine + H+ + Phosphate  (cytosol)
   Genes: puuA

151. Gamma glutamyl putrescine oxidase (GGPTRCO)
   Gamma-glutamyl-putrescine + H2O + O2 → Gamma-glutamyl-gamma-butyraldehyde + Hydrogen peroxide + Ammonium  (cytosol)
   Genes: puuB

Genes: ghrB, kdsD, gutQ, amyA, malS, bglA, murQ, rihC, nanA, nagA, puuC, aldB, ulaG, SFxv_0497, hcaE, hcaF, hcaC, hcaD, uxaA, malQ, nanE, nanK, rihB, rihA, nfsB, dgoK, dkgB, dkgA, kdgK, dhaK, dhaL, dhaM, ptsH, ptsI, hcaB, yiaK, deoC, fumA, ybiV, fucI, fucA, suhB, aphA, araA, frc, gpsA, fruK, frlB, frlC, frlD, nagB, agp, wcaK, galK, galM, melA, garD, yjjN, dgoD, gatD, puuD, puuB, puuA, gudX, gudD, glpK, gntK, mak, hyi, bglX, aldA, fucO, ulaD, rhaA, manA, mtlD, uxuB, mngB, acnB, malZ, malP, scpB, scpA, uxuA, uxaC, pflA, pflB, yfiD, tdcE, oxc, pfkA, gph, yqaB, pgm, appA, pta, SFxv_4180, araB, ulaF, araD, rhaB, rhaD, srlD, uxaB, ttdA, ttdB, tauD, cpsG, ushA, treC, otsB, otsA, treF, treA, garR, galE, galT, tdcD, ulaE, xylB, SFxv_4774, yhfW, deoB, pfkB, SFxv_2675, agaI